Furan-2,5-dicarbaldehyde + H2O <=> 5-(Dihydroxymethyl)furan-2-carbaldehyde
KEGG reaction R10854

[Equation]
Furan-2,5-dicarbaldehyde + H2O <=> 5-(Dihydroxymethyl)furan-2-carbaldehyde

[Compounds]
- H2O (C00001, H2O)
- Furan-2,5-dicarbaldehyde (C20899)
- 5-(Dihydroxymethyl)furan-2-carbaldehyde (C20900, C6H6O4)

[Substrate-product pairs]
- Furan-2,5-dicarbaldehyde / 5-(Dihydroxymethyl)furan-2-carbaldehyde (RC03289)

[Enzymes]
- 5-(hydroxymethyl)furfural oxidase (EC 1.1.3.47)

[Comment]
- spontaneous
- a part of multi-step reaction (see R10858, R10853+R10854+R10855+R10856+R10857)

[Cross-references]
- RHEA: 43511
